Possible Homo sapiens genes, matched automatically to the figure's text: PTEN, PIK3CA, PIK3CB, PIK3CD, PIK3CG, PIK3R3, PIK3R4, PIK3R5, PIK3R6, PIK3R1, PIK3R2, AKT1, AKT2, AKT3, NFKB1

Caption: MicroRNA-146bb induces the PI3K/Akt/NF-κB signaling pathway to reduce vascular inflammation and apoptosis in myocardial infarction by targeting PTEN. PI3K, phosphoinositide 3-kinase; NF-κB, nuclear factor-κB; PTEN, phosphatase and tensin homolog.
Paper: MicroRNA-146b induces the PI3K/Akt/NF-κB signaling pathway to reduce vascular inflammation and apoptosis in myocardial infarction by targeting PTEN. Li Zhao, et al. Exp Ther Med. 2019 Feb;17(2):1171-1181. PMC6328856, F8
Pathway figure: MicroRNA-146bb induces the PI3K/Akt/NFKB signaling pathway to reduce vascular inflammation and apoptosis in myocardial infarction by targeting PTEN
